MNXR127187: diacylglycerol O-acyltransferase

Reaction: 1,2,3-tri-(9Z-octadecenoyl)-glycerol + CoA = (9Z)-octadecenoyl-CoA + 1,2-di-(9Z-octadecenoyl)-sn-glycerol
Mass and charge balanced.
Compounds:
- 1,2,3-tri-(9Z-octadecenoyl)-glycerol (MNXM1107758; chebi:53753), C57H104O6, charge 0, SMILES CCCCCCCC/C=C\CCCCCCCC(=O)OCC(COC(=O)CCCCCCC/C=C\CCCCCCCC)OC(=O)CCCCCCC/C=C\CCCCCCCC
- CoA (MNXM727276; chebi:57287), C21H32N7O16P3S, charge -4, SMILES CC(C)(COP(=O)([O-])OP(=O)([O-])OC[C@H]1O[C@@H](N2C=NC3=C2N=CN=C3N)[C@H](O)[C@@H]1OP(=O)([O-])[O-])[C@@H](O)C(=O)NCCC(=O)NCCS
- (9Z)-octadecenoyl-CoA (MNXM1364155; chebi:57387), C39H64N7O17P3S, charge -4, SMILES CCCCCCCC/C=C\CCCCCCCC(=O)SCCNC(=O)CCNC(=O)[C@H](O)C(C)(C)COP(=O)([O-])OP(=O)([O-])OC[C@H]1O[C@@H](N2C=NC3=C2N=CN=C3N)[C@H](O)[C@@H]1OP(=O)([O-])[O-]
- 1,2-di-(9Z-octadecenoyl)-sn-glycerol (MNXM741599; chebi:52333), C39H72O5, charge 0, SMILES CCCCCCCC/C=C\CCCCCCCC(=O)OC[C@H](CO)OC(=O)CCCCCCC/C=C\CCCCCCCC
EC numbers: 2.3.1.20 (diacylglycerol O-acyltransferase)

The same reaction in each source database:
- Rhea 38219: 1,2-di-(9Z-octadecenoyl)-sn-glycerol + (9Z)-octadecenoyl-CoA = 1,2,3-tri-(9Z-octadecenoyl)-glycerol + CoA
- SABIO-RK 8003: Oleoyl-CoA + sn-1,2-Dioleoylglycerol = Coenzyme A + Trioleoylglycerol
